Text mining of the figure suggests these Homo sapiens genes: MDM4, MDM2, E2F1, FAS, KRAS

Caption: Molecular mechanisms involved in chiMDM4, chiMDM2 and trametinib-mediated cell cycle arrest and apoptosis. ChiMDM4 and chiMDM2 reactivates p53, which decreases phosphorylated RB levels. The MEK inhibitor, trametinib, inhibits the downstream signaling pathway of mutant KRAS. RB phosphorylation is also reduced by ERK inhibition. As a result, E2F1 is inhibited by both pathways. Simultaneously, activated p53 induces pro-apoptotic proteins, and inhibition of ERK by trametinib promotes the same apoptosis pathway. chiMDM, DNA-chimera small interfering RNA against MDM; RB, retinoblastoma; MEK, mitogen-activated protein kinase kinase; ERK, extracellular signal-regulated kinase; MDM2/4, murine double minute homolog 2/4.
Paper: Enhanced G1 arrest and apoptosis via MDM4/MDM2 double knockdown and MEK inhibition in wild-type TP53 colon and gastric cancer cells with aberrant KRAS signaling. Xiaoxuan Wang, et al. Oncol Lett. 2021 Jul;22(1):558. PMC8161467, F7
Pathway figure: Enhanced G1 arrest and apoptosis via MDM4/MDM2 double knockdown and MEK inhibition in wild-type TP53 colon and gastric cancer cells with aberrant KRAS signaling
